EWSR1: innate immunity interactions
Curated in InnateDB. Organism: Homo sapiens.

- BMI1 physically associates with EWSR1 (physical association). coimmunoprecipitation, epithelial cell, prostate gland, PMID 24457600
- RNF2 (RING1B) physically associates with EWSR1 (physical association). anti bait coimmunoprecipitation, epithelial cell, prostate gland, PMID 24457600